Compound: Spirasine I
KEGG compound C08710

Properties
- Formula: C22H29NO3
- Exact mass: 355.2147
- Mol weight: 355.47

Classification
- Phytochemical compounds > Alkaloids > Alkaloids derived by amination reactions > Terpenoid alkaloids

Cross-references
- CAS: 106777-13-3
- PubChem: 10903
- KNApSAcK: C00001666
- NIKKAJI: J2.766.741D
